EC 3.1.3.26: 4-phytase (BRENDA) (part 13 of 14)

Cloning:
- DNA and amino acid sequence determination and analysis, sequence comparisons, recombinant expression of His-tagged enzyme in Escherichia coli strain BL21(DE3); Prevotella ruminicola [Mootapally 2016]
- DNA and amino acid sequence determination and analysis, sequence comparisons, recombinant overexpression of His-tagged enzyme in Escherichia coli strain BL21(DE3); uncultured bacterium [Tan 2016]
- enzyme is expressed in a Medicago truncatula cell suspension line. Enzymatically active recombinant phytase is produced and secreted into the culture medium. Recombinant phytase accumulate to at least 25 mg/l and remains stable along the growth curve, and an enriched fraction with high enzymatic activity is easily obtained; Aspergillus niger [Pires 2008]
- expressed in Escherichia coli; Triticum aestivum, Hordeum vulgare, Brevundimonas sp. Gc-2-c, Bacillus sp. (in: Bacteria) [Dionisio 2007, Huang 2009, Rao 2008]
- expressed in Escherichia coli BL21; Pectobacterium wasabiae [Shao 2008]
- expressed in Pichia pastoris; Yersinia intermedia, Citrobacter amalonaticus, Escherichia coli [Huang 2006, Luo 2007, Cowieson 2006]
- expressed in Pichia pastoris X-33; Escherichia coli [Kim 2008]
- expressed in Schizosaccaromyces pombe; Escherichia coli [Cowieson 2007]
- expressed in Triticum aestivum; Aspergillus fumigatus [Brinch-Pedersen 2006]
- expression in Arabidopsis thliana. The Aspergillus phytase is only effective when secreted as an extracellular enzyme by inclusion of the signal peptide sequence from the carrot extensin gene; Aspergillus niger [Richardson 2001]
- expression in Aspergillus oryzae; Agrocybe pediades, Ceriporia sp., Trametes pubescens [Lassen 2001]
- expression in Medicago sativa leaves; Aspergillus ficuum [Ullah 2002]
- expression in Pichia pastoris; Aspergillus fumigatus, Cyberlindnera fabianii [Rodriguez 2000, Ullah 2000, Watanabe 2009]
- expression in potato leaves; Aspergillus ficuum [Ullah 2003b]
- expression of mutant enzymes in Aspergillus niger; Aspergillus terreus [Jermutus 2001]
- expression of the enzyme in three inducible yeast systems: Saccharomyces cerevisiae (pYES2), Schizosaccharomyces pombe (pDS472a), and Pichia pastoris (pPICZalphaA), and one constitutive system: Pichia pastoris (pGAPTalphaA). During 8-day batch fermentation in shaking flasks, the inducible Pichia system produces the highest activity whereas the Schizosaccharomyces pombe system produces the lowest activity. The enzyme may be a 3-phytase, EC 3.1.3.8, or a 6-phytase, EC 3.1.3.26. The product of the hydrolysis of myo-inositol hexakisphosphate i.e. myo-inositol 1,2,3,4,5-pentakisphosphate or myo-inositol 1,3,4,5,6-pentakisphosphate has not been identified; Escherichia coli [Lee 2005]
- gene appA or phyS, cloning from library, DNA and amino acid sequence determination and analysis, sequence comparisons and phylogenetic analysis, recombinant expression of extracellular His-tagged enzyme in Escherichia coli strain BL21(DE3) as nonglycosylated protein and of extracellular nontagged enzyme in Pichia pastoris strain GS115(his4) under control of the AOX1 promoter as glycosylated protein; Shigella sp. CD2 [Pal Roy 2016]
- gene APPA, DNA and amino acid sequence determination and analysis, expression of wild-type and mutant enzymes in Pichia pastoris strain GS115; Escherichia coli [Fu 2011]
- gene appA, recombinant expression of His-tagged wild-type and mutant enzymes in Escherichia coli strain BL21(DE3); Yersinia rohdei, Yersinia kristensenii [Niu 2017]
- gene appA, recombinant expression of wild-type and mutant enzymes in Escherichia coli strain BL21(DE3), subcloning in Escherichia coli strain DH5alpha; Escherichia coli [Fakhravar 2018]
- gene appA_Gw, DNA and amino acid sequence determination and analysis, cloning from metagenome, recombinant overexpression of His-tagged enzyme in Escherichia coli strain BL21(DE3); uncultured bacterium [Tan 2015]
- gene Blon_0263, recombinant expression in Lactobacillus casei strain BL23 under the control of a nisin-inducible promoter, subcloning in Lactobacillus lactis strain MG1363, but the Bifidobacterium longum enzyme is not expressed or it is expressed at a low level; Bifidobacterium longum subsp. infantis [Garcia-Mantrana 2016]
- gene PAPhy, recombinant expression in transgenic Hordeum vulgare plants using transfection via Agrobacterium tumefaciens strain AGL0, T1-plants are transformed with 35S:PAPhy_a showing mature grain phytase activity, in green leaves and mature dry straw, phytase activities are increased significantly by 110fold (52000 FTU/kg) and 57fold (51000 FTU/kg), respectively; Hordeum vulgare [Holme 2017]
- gene phy, DNA and amino acid sequence determination and analysis, sequence comparisons, recombinant expression in Penicillium griseoroseum strain PG63 protoplasts from vectorpAN-52-1-phy. Transformant T73 contains the phy gene integrated in at least three sites of the genome and shows the highest, 5.1fold increase in phytase activity in comparison to the host strain; Penicillium chrysogenum [Ribeiro Correa 2015]
- gene phy, functional recombinant expression in Lactobacillus casei strain BL23 under the control of a nisin-inducible promoter, subcloning in Lactobacillus lactis strain MG1363, the Bifidobacterium pseudocatenulatum is efficiently expressed; Bifidobacterium pseudocatenulatum [Garcia-Mantrana 2016]
- gene phyA is cloned and expressed in Pichia pastoris; Aspergillus fumigatus [Ullah 2000]
- gene phyA, DNA and amino acid sequence determination and analysis; Penicillium oxalicum [Lee 2015]
- gene phyA, DNA and amino acid sequence determination and analysis, sequence comparisons; Penicillium oxalicum [Kim 2015]
- gene phyA, DNA and amino acid sequence determination and analysis, sequence comparisons, recombinant expression in Escherichia coli strain HMS174 (DE3), subcloning in Escherichia coli strain JM109; Burkholderia sp. a13(2014) [Graminho 2015]
- gene phyB, sequence comparisons and phylogenetic analysis; Priestia aryabhattai [Pal Roy 2017]
- high level expression of a synthetic gene encoding Peniophora lycii phytase in methylotrophic yeast Pichia pastoris; Peniophora lycii [Xiong 2006]
- mutants expressed in Pichia pastoris; Aspergillus niger [Kim 2006, Weaver 2007]
- orf19.3727 or gene PHO112, DNA and amino acid sequence determination and analysis; Candida albicans [Tsang 2017]
- overexpressed in Pichia pastoris; Escherichia coli [Ullah 2008a]
- overexpressed the phytase gene phyL from Bacillus licheniformis and phytase gene (168phyA) identified from Bacillus subtilis strain 168 in Bacillus subtilis using a omega105MU331 prophage vector system. Up to 35 U/ml are secreted into the culture media. Both phytases exhibit broad temperature and pH optima and show high thermal stability; Bacillus subtilis, Bacillus licheniformis [Fu 2008]
- overexpression in Bacillus subtilis using a PHI105MU331 prophage vector system; Bacillus licheniformis [Tye 2002]
- overexpression of a N-terminal His-tagged phytase in Escherichia coli; Bacillus amyloliquefaciens [Oh 2001]
- phylogenetic tree; Rhodotorula mucilaginosa [Yu 2015]
- phylogenetic tree, functional enzyme expression in Pichia pastoris. The Pichia pastoris PHO1 phosphatase is repressed by 0.1 M phosphate buffer, and nontransformed or empty vector-transformed Pichia pastoris shows no detectable secretion or cell wall-associated phosphatase or phytase activity during 5 d of culture. Predicted endoplasmic reticulum signal peptides and potential C-terminal membrane retention signals are excised from the expression constructs, the recombinant enzyme is secreted to the culture medium; Oryza sativa Japonica Group [Dionisio 2011]
- phytase is heterologously expressed in the methylotrophic yeast Pichia pastoris under both the Pichia pastoris inducible alcohol oxidase (AOX1) promoter and the constitutive glyceraldehyde-3-phosphate dehydrogenase (GAP) promoter. Maximum production levels obtained are 476 U/ml, with the AOX1 expression system and 16.5 U/ml with the GAP one. These productions correspond to a 320fold and a 10fold overexpression of the protein, respectively, as compared to the homologous production; Debaryomyces castellii [Ragon 2008]
- recombinantly expressed as active extracellular, glycosylated proteins in Pichia pastoris; Aspergillus japonicus, Aspergillus niger [Promdonkoy 2009]
- recombinantly expressed in Pichia pastoris; Yersinia rohdei, Yersinia pestis [Huang 2008]

Purification:
- 2 phytase fractions: phytase 1 and phytase 2; Brassica rapa subsp. oleifera [Mahajan 1997]
- enzyme from cells in the late stationary phase; Avena sativa [Greiner 1999]
- HiPrep 26/60 Sephacryl S-200 gel filtration; Triticum aestivum [Bohn 2007]
- HiTrap Q Sepharose XL FPLC column chromatography and Sephacryl S-200 HR gel filtration; Yersinia intermedia [Huang 2006]
- native enzyme 14.22fold by ammonium sulfate fractionation, anion exchange chromatography, and gel filtration, to homogeneity; Enterobacter sp. ACSS [Chanderman 2016]
- native enzyme 9.53fold by ammonium sulfate fractionation, anion exchange chromatography, and gel filtration; Loigolactobacillus coryniformis [Demir 2018]
- native enzyme PhyA 427fold from strain PJ3 by ammonium sulfate fractionation, dialysis, gel filtration, and cation exchange chromatography, and again dialysis, to homogeneity; Penicillium oxalicum [Lee 2015]
- native extracellular enzyme 15.2fold by ammonium sulfate fractionation, anion and cation exchange chromatography, and gel filtration, to homogeneity; Rhodotorula mucilaginosa [Yu 2015]
- native extracellular enzyme 20.84fold from cell culture supernatant by ethanol precipitation, gel filtration, and anion exchange chromatography; Priestia aryabhattai [Pal Roy 2017]
- native extracellular enzyme from culture medium 486.41fold by ammonium sulfate fractionation, cation and anion exchange chromatography, and dialysis; Penicillium oxalicum [Kim 2015]
- partial; Brassica sp., Glycine max, Vicia faba, Lilium longiflorum, Typha latifolia, Rattus norvegicus, Wickerhamomyces anomalus [Houde 1990, Sutardy; Buckle 1986, Eskin 1987, Scott 1986, Hara 1985, Ramakrishnan 1979, Vohra 2001]
- purified by ultrafiltration and Macro-Prep high S-cation exchange chromatography; Escherichia coli [Kim 2008]
- purified to homogeneity using acetone precipitation followed by ion-exchange and gel-filtration column chromatography; Thermothelomyces heterothallicus [Singh 2008]
- recombinant enzyme; Aspergillus fumigatus, Agrocybe pediades, Ceriporia sp., Trametes pubescens, Aspergillus ficuum [Rodriguez 2000, Lassen 2001, Ullah 2000, Ullah 2002]
- recombinant His-tagged enzyme from Escherichia coli strain BL21(DE3) by nickel affinity chromatography; uncultured bacterium, Prevotella ruminicola [Tan 2015, Mootapally 2016]
- recombinant His-tagged enzyme from Escherichia coli strain BL21(DE3) by nickel affinity chromatography followed by two steps of gel filtration to 95% purity; uncultured bacterium [Tan 2016]
- recombinant His-tagged wild-type and mutant enzymes from Escherichia coli strain BL21(DE3) by nickel affinity and anion exchange chromatography; Yersinia rohdei, Yersinia kristensenii [Niu 2017]
- recombinant nonglycosylated His-tagged enzyme from Escherichia coli strain BL21(DE3) by nickel affinity chromatography, recombinant glycosylated nontagged enzyme from Pichia pastoris strain GS115(his4) by cation exchange chromatography; Shigella sp. CD2 [Pal Roy 2016]
- recombinant protein; Hafnia alvei, Yersinia kristensenii [Ariza 2013]
- recombinant wild-type and mutant enzymes from Pichia pastoris strain GS115 by gel filtration to homogeneity; Escherichia coli [Fu 2011]
- Sephacryl S-200 HR gel filtration; Citrobacter amalonaticus [Luo 2007]
- soluble screted recombinant enzyme from Pichia pastoris culture supernatant by gel filtration; Oryza sativa Japonica Group [Dionisio 2011]
- the enzyme may be a 3-phytase, EC 3.1.3.8, or a 6-phytase, EC 3.1.3.26. The product of the hydrolysis of myo-inositol hexakisphosphate i.e. myo-inositol 1,2,3,4,5-pentakisphosphate or myo-inositol 1,3,4,5,6-pentakisphosphate has not been identified; Aspergillus niger [Vats 2005]
- the optimal medium for phytase production contained oat 10.0 g/l, NH4SO4 15.0 g/l, glucose 30 g/l, and NaCl 20.0 g/l, while the optimal cultivation conditions for phytase production are pH 5.0, a temperature of 28°C, and a shaking speed of 170 rpm. Under the optimal conditions, over 557.9 mU/ml of phytase activity is produced within 72 h of fermentation at the shake flask level; Kodamaea ohmeri [Li 2008]
- the transformant with phy is cultivated in the bioreactor. The cell mass obtained after 9 h of cultivation is 26.81 g wet weight per litre yielding 4289 U (micromol/min) enzyme activity when compared to 1.978 g wet weight per litre mass producing 256 U (micromol/min) activity in shake-flask cultures; Bacillus sp. (in: Bacteria) [Rao 2008]
- three phytases LP11, LP12 and LP2; Lupinus albus [Greiner 2002]
- ultrafiltration, DEAE-cellulose column chromatography, and Sephadex G-100 gel filtration; Aspergillus niger [Kim 2006]
- using a HiPrep Phenyl FF column; Debaryomyces castellii [Ragon 2008]
- using a MacroPrep S column; Escherichia coli [Ullah 2008a]
- using ammonium sulfate precipitation and anion exchange chromatography; Yersinia rohdei, Yersinia pestis [Huang 2008]
- using fast-performance liquid chromatography (FPLC) using a PL aquagel-OH 40 column from Agilent; Bacillus subtilis [Farhat 2008]
- using ion-exchange columns Macroprep S and Q columns; Aspergillus niger [Ullah 2008a]
- using NH4SO4 precipitation and a HiTrap Q Sepharose XL FPLC column; Pectobacterium wasabiae [Shao 2008]

Renaturation:
- phytase is unfolded by guanidinium chloride and then refolded by removing the denaturant by dialysis. The unfolded phytase when diluted in assay medium refolds as a function of timr at 25°C and 37°C, but not at higher temperature. The enzyme may be a 3-phytase, EC 3.1.3.8, or a 6-phytase, EC 3.1.3.26. The product of the hydrolysis of myo-inositol hexakisphosphate i.e. myo-inositol 1,2,3,4,5-pentakisphosphate or myo-inositol 1,3,4,5,6-pentakisphosphate has not been identified; Aspergillus ficuum [Ullah 2005]
- purified and acetone-precipitated protein is obtained using denaturing and refolding on a nickel affinity chromatography column; Prevotella ruminicola [Mootapally 2016]

Application:
- agriculture (a 20fold increase in total root phytase activity in transgenic lines expressing Aspergillus niger phytase results in improved phosphorus nutrition, such that the growth and phosphorus content of the plants is equivalent to control plants supplied with inorganic phosphate. Use of gene technology to improve the ability of plants to utilize accumulated forms of soil organic phosphorus); Aspergillus niger, Arabidopsis thaliana [Richardson 2001]
- agriculture (about two-third of phosphorus of feedstuffs of plant origin is present as phytic acid in form of phytate. Under most dietary conditions, phytate phosphate is unavailable to poultry. Addition of phytase to feed can fully replace phosphorus supplementation. Phytase can increase the use of low-cost plant meals in the aquaculture industry and maintains acceptable phosphorus levels in the water); Bacillus subtilis, Escherichia coli, Klebsiella aerogenes, Pseudomonas sp., Rhizopus arrhizus, Bacillus sp. (in: Bacteria), Bacillus amyloliquefaciens, Selenomonas ruminantium, Candida tropicalis, Neurospora sp., Aspergillus amstelodami, Aspergillus flavus, Schwanniomyces occidentalis, Enterobacter sp., Aspergillus candidus, Penicillium sp., Wickerhamomyces anomalus, Metschnikowia pulcherrima, Thermomyces lanuginosus, Kluyveromyces lactis, Botrytis cinerea, Aspergillus carbonarius, Thermothelomyces heterothallicus, Klebsiella oxytoca, Aspergillus versicolor, Aspergillus carneus, Rhizopus microsporus var. oligosporus, Schwanniomyces castellii, Rhizopus stolonifer, Blastobotrys adeninivorans, Geotrichum candidum, Aspergillus pseudoglaucus, [Candida] intermedia, Mitsuokella multacida, Aspergillus wentii, Torulaspora delbrueckii, Mucor racemosus, Torulaspora globosa, Lactobacillus amylovorus, Aspergillus niger, Aspergillus terreus, Penicillium caseoicolum, Clavispora lusitaniae, Hanseniaspora valbyensis, Lachancea thermotolerans, Cyberlindnera rhodanensis, Scheffersomyces spartinae, Aspergillus chevalieri, Aspergillus syndowi, Mucor piriformis, Thermomyces dupontii, Schwanniomyces yamadae, Torulaspora pretoriensis, Lachancea kluyveri, Aspergillus nidulans, Aspergillus fumigatus [Vohra 2003]
- agriculture (actopic expressing of phytase during seed development offers an effective strategy for improving phosphorus availability in seeds. The ability to reduce the amount of phytate in seed will improve nutrient availability for animal feed); Glycine max [Chiera 2004]
- agriculture (enzyme is used in animal feed to reduce phosphate pollution); Bacillus subtilis [Shin 2001]
- agriculture (since monogastric animals virtually lack phytase activity in their digestive tract, phytic acid phosphorus is metabolically unavailable to these animals. The problem can be circumvented by supplementation of the feed with a recombinantly produced phytase that has a pH activity profile ideally suited for maximal activity in the digestive tract of either pigs or poultry); Aspergillus fumigatus [Tomschy 2002]
- agriculture (supplementation of phytases into the monogastric animals feed can reduce the phosphorus excretion and result in improved availability of trace elements, minerals, amino acids, and energy. The enzyme has great potential for feed applications, especially in aquaculture); Rhodotorula mucilaginosa [Yu 2015]
- agriculture (the RPHY1 gene mined from rumen proves its promising candidature as a feed supplement enzyme in animal farming); Prevotella ruminicola [Mootapally 2016]
- agriculture (the ability of the enzyme to liberate phytate-phosphate is similar when included in low Ca2+ and nonphytate phosphorus diets for broilers. Either source can be fed to commercial broilers to aid improving phytate-bound phosphate use); Peniophora lycii [Payne 2005]
- agriculture the enzyme is suitable for supplementing animal feeds to improve the availability of phosphate from phytate; Wickerhamomyces anomalus [Vohra 2001]
- biotechnology (Yersinia rohdei phytase is an attractive additive to animal feed); Yersinia rohdei [Huang 2008]
- biotechnology (a 20fold increase in total root phytase activity in transgenic lines expressing Aspergillus niger phytase results in improved phosphorus nutrition, such that the growth and phosphorus content of the plants is equivalent to control plants supplied with inorganic phosphate. Use of gene technology to improve the ability of plants to utilize accumulated forms of soil organic phosphorus); Aspergillus niger [Richardson 2001]
- biotechnology (high levels of stable phytase is expressed in the culture medium of transgenic Medicago truncatula cell suspension cultures); Aspergillus niger [Pires 2008]
- biotechnology (in vitro digestibility tests show recombinantly expressed phytase is at least as efficient as commercial phytase for hydrolyzing phytate in corn-based animal feed and is therefore suitable sources of phytase supplement); Aspergillus japonicus, Aspergillus niger [Promdonkoy 2009]
- biotechnology (phytase from Bacillus subtilis (168phyA) is constitutively expressed in tobacco and Arabidopsis to generate transgenic plants capable of utilizing exogenous phytate. In tobacco, phytase activities in transgenic leaf and root extracts are seven to eight times higher than those in wild-type extracts; whereas, the extracellular phytase activities of transgenic plants are enhanced by four to six times. Similar results are observed from the transgenic Arabidopsis. These results may offer a new perspective on mobilizing soil phytate into inorganic phosphate for plant uptake); Bacillus subtilis [Fu 2008]
- biotechnology (phytase from Bacillus subtilis is introduced into the cytoplasm of tobacco cells that results in equilibrium shift of inositol biosynthesis pathway, thereby making more phosphate available for primary metabolism. The transgenic line exhibit phenotypic changes like increased flowering, lower seed IP6/IP5 ratio, and enhanced growth under phosphate starvation conditions compared to wild type); Bacillus subtilis [Fu 2008]
- biotechnology (phytase is very suitable to be used in animal feed particularly in common carp feed because of its optimum pH with excellent thermal stability. Bacillus phytase supplementation of 300 U/kg can gain the same result as that of 1000 U/kg supplementation of acidic phytase and neutral phytase supplementation of 1000 U/kg can replace the inorganic phosphorus supplement. A combination of Bacillus phytases and other acidic phytases might induce a more effective hydrolysis of phytate in both the stomach and small intestine of animals in terms of the pH of the animal gastrointestinal tract); Bacillus sp. (in: Bacteria) [Fu 2008]
- biotechnology (potential of using yeast as a phytase carrier in the gastrointestinal tract. The enzyme may be a 3-phytase, EC 3.1.3.8, or a 6-phytase, EC 3.1.3.26. The product of the hydrolysis of myo-inositol hexakisphosphate i.e. myo-inositol 1,2,3,4,5-pentakisphosphate or myo-inositol 1,3,4,5,6-pentakisphosphate has not been identified); Saccharomyces cerevisiae [Haraldsson 2005]

References:
[Greiner 1999] Greiner, R.; Alminger, M.L. Purification and characterization of a phytate-degrading enzyme from germinated oat (Avena sativa) (1999), J. Sci. Food Agric., 79, 1453-1460.
[Houde 1990] Houde, R.L.; Alli, I.; Kermasha, S. Purification and characterization of Canola seed (Brassica sp.) phytase (1990), J. Food Biochem., 14, 331-351.
[Sutardy; Buckle 1986] Sutardy; Buckle, K.A. The characteristics of soybean phytase (1986), J. Food Biochem., 10, 197-216.
[Eskin 1987] Eskin, N.A.M.; Johnson, S. Isolation and partial purification of phytase from Vicia faba minor (1987), Food Chem., 26, 149-155.
[Scott 1986] Scott, J.J.; Loewus, F.A. A calcium-activated phytase from pollen of Lilium longiflorum (1986), Plant Physiol., 82, 333-335.
[Hara 1985] Hara, A.; Ebina, S.; Kondo, A.; Funaguma, T. A new type of phytase from pollen of Typha latifolia L. (1985), Agric. Biol. Chem., 49, 3539-3544.
[Mahajan 1997] Mahajan, A.; Dua, S. Nonchemical approach for reducing antinutritional factors in rapeseed (Brassica campestris var. Toria) and characterization of enzyme phytase (1997), J. Agric. Food Chem., 45, 2504-2508.
[Ramakrishnan 1979] Ramakrishnan, C.V.; Bhandari, S.D. Differential developmental pattern of acid and alkaline phytase and phosphatase activities in rat intestine (1979), Experientia, 35, 994-995.
[Rodriguez 2000] Rodriguez, E.; Mullaney, E.J.; Lei, X.G. Expression of the Aspergillus fumigatus phytase gene in Pichia pastoris and characterization of the recombinant enzyme (2000), Biochem. Biophys. Res. Commun., 268, 373-378.
[Lassen 2001] Lassen, S.F.; Breinholt, J.; Ostergaard, P.R.; Brugger, R.; Bischoff, A.; Wyss, M.; Fuglsang, C.C. Expression, gene cloning, and characterization of five novel phytases from four basidiomycete fungi: Peniophora lycii, Agrocybe pediades, a Ceriporia sp., and Trametes pubescens (2001), Appl. Environ. Microbiol., 67, 4701-4707.
[Tomschy 2002] Tomschy, A.; Brugger, R.; Lehmann, M.; Svendsen, A.; Vogel, K.; Kostrewa, D.; Lassen, S.F.; Burger, D.; Kronenberger, A.; van Loon, A.P.; Pasamontes, L.; Wyss, M. Engineering of phytase for improved activity at low pH (2002), Appl. Environ. Microbiol., 68, 1907-1913.
[Tye 2002] Tye, A.J.; Siu, F.K.Y.; Leung, T.Y.C.; Lim, B.L. Molecular cloning and the biochemical characterization of two novel phytases from B. subtilis 168 and B. licheniformis (2002), Appl. Microbiol. Biotechnol., 59, 190-197.
[Ullah 2000] Ullah, A.H.; Sethumadhavan, K.; Lei, X.G.; Mullaney, E.J. Biochemical characterization of cloned Aspergillus fumigatus phytase (phyA) (2000), Biochem. Biophys. Res. Commun., 275, 279-285.
[Ullah 2002] Ullah, A.H.; Sethumadhavan, K.; Mullaney, E.J.; Ziegelhoffer, T.; Austin-Phillips, S. Cloned and expressed fungal phyA gene in alfalfa produces a stable phytase (2002), Biochem. Biophys. Res. Commun., 290, 1343-1348.
[Ullah 2003b] Ullah, A.H.; Sethumadhavan, K.; Mullaney, E.J.; Ziegelhoffer, T.; Austin-Phillips, S. Fungal phyA gene expressed in potato leaves produces active and stable phytase (2003), Biochem. Biophys. Res. Commun., 306, 603-609.
[Oh 2001] Oh, B.C.; Chang, B.S.; Park, K.H.; Ha, N.C.; Kim, H.K.; Oh, B.H.; Oh, T.K. Calcium-dependent catalytic activity of a novel phytase from Bacillus amyloliquefaciens DS11 (2001), Biochemistry, 40, 9669-9676.
[Vohra 2001] Vohra, A.; Satyanarayana, T. Phytase production by the yeast, Pichia anomala (2001), Biotechnol. Lett., 23, 551-554.
[Vohra 2003] Vohra, A.; Satyanarayana, T. Phytases: microbial sources, production, purification, and potential biotechnological applications (2003), Crit. Rev. Biotechnol., 23, 29-60.
[Greiner 2002] Greiner, R. Purification and characterization of three phytases from germinated lupine seeds (Lupinus albus var. amiga) (2002), J. Agric. Food Chem., 50, 6858-6864.
[Jermutus 2001] Jermutus, L.; Tessier, M.; Pasamontes, L.; van Loon, A.P.; Lehmann, M. Structure-based chimeric enzymes as an alternative to directed enzyme evolution: phytase as a test case (2001), J. Biotechnol., 85, 15-24.
[Richardson 2001] Richardson, A.E.; Hadobas, P.A.; Hayes, J.E. Extracellular secretion of Aspergillus phytase from Arabidopsis roots enables plants to obtain phosphorus from phytate (2001), Plant J., 25, 641-649.
[Shin 2001] Shin, S.; Ha, N.C.; Oh, B.C.; Oh, T.K.; Oh, B.H. Enzyme mechanism and catalytic property of beta propeller phytase (2001), Structure, 9, 851-858.
[Xiong 2006] Xiong, A.S.; Yao, Q.H.; Peng, R.H.; Zhang, Z.; Xu, F.; Liu, J.G.; Han, P.L.; Chen, J.M. High level expression of a synthetic gene encoding Peniophora lycii phytase in methylotrophic yeast Pichia pastoris (2006), Appl. Microbiol. Biotechnol., 72, 1039-1047.
[Ullah 2005] Ullah, A.H.; Sethumadhavan, K.; Mullaney, E.J. Monitoring of unfolding and refolding in fungal phytase (phyA) by dynamic light scattering (2005), Biochem. Biophys. Res. Commun., 327, 993-998.
[Lee 2005] Lee, S.; Kim, T.; Stahl, C.H.; Lei, X.G. Expression of Escherichia coli AppA2 phytase in four yeast systems (2005), Biotechnol. Lett., 27, 327-334.
[Haraldsson 2005] Haraldsson, A.K.; Veide, J.; Andlid, T.; Alminger, M.L.; Sandberg, A.S. Degradation of phytate by high-phytase Saccharomyces cerevisiae strains during simulated gastrointestinal digestion (2005), J. Agric. Food Chem., 53, 5438-5444.
[Vats 2005] Vats, P.; Banerjee, U.C. Biochemical characterisation of extracellular phytase (myo-inositol hexakisphosphate phosphohydrolase) from a hyper-producing strain of Aspergillus niger van Teighem (2005), J. Ind. Microbiol. Biotechnol., 32, 141-147.
[Chiera 2004] Chiera, J.M.; Finer, J.J.; Grabau, E.A. Ectopic expression of a soybean phytase in developing seeds of Glycine max to improve phosphorus availability (2004), Plant Mol. Biol., 56, 895-904.
[Payne 2005] Payne, R.L.; Lavergne, T.K.; Southern, L.L. A comparison of two sources of phytase in liquid and dry forms in broilers (2005), Poult. Sci., 84, 265-272.
[Kim 2006] Kim, T.; Mullaney, E.J.; Porres, J.M.; Roneker, K.R.; Crowe, S.; Rice, S.; Ko, T.; Ullah, A.H.; Daly, C.B.; Welch, R.; Lei, X.G. Shifting the pH profile of Aspergillus niger PhyA phytase to match the stomach pH enhances its effectiveness as an animal feed additive (2006), Appl. Environ. Microbiol., 72, 4397-4403.
[Weaver 2007] Weaver, J.D.; Mullaney, E.J.; Lei, X.G. Altering the substrate specificity site of Aspergillus niger PhyB shifts the pH optimum to pH 3.2 (2007), Appl. Microbiol. Biotechnol., 76, 117-122.
[Huang 2006] Huang, H.; Luo, H.; Yang, P.; Meng, K.; Wang, Y.; Yuan, T.; Bai, Y.; Yao, B. A novel phytase with preferable characteristics from Yersinia intermedia (2006), Biochem. Biophys. Res. Commun., 350, 884-889.
[Cowieson 2007] Cowieson, A.J.; Ravindran, V. Effect of phytic acid and microbial phytase on the flow and amino acid composition of endogenous protein at the terminal ileum of growing broiler chickens (2007), Br. J. Nutr., 98, 745-752.
[Luo 2007] Luo, H.; Huang, H.; Yang, P.; Wang, Y.; Yuan, T.; Wu, N.; Yao, B.; Fan, Y. A novel phytase appA from Citrobacter amalonaticus CGMCC 1696: gene cloning and overexpression in Pichia pastoris (2007), Curr. Microbiol., 55, 185-192.
[Brinch-Pedersen 2006] Brinch-Pedersen, H.; Hatzack, F.; Stoeger, E.; Arcalis, E.; Pontopidan, K.; Holm, P.B. Heat-stable phytases in transgenic wheat (Triticum aestivum L.): deposition pattern, thermostability, and phytate hydrolysis (2006), J. Agric. Food Chem., 54, 4624-4632.
[Bohn 2007] Bohn, L.; Josefsen, L.; Meyer, A.S.; Rasmussen, S.K. Quantitative analysis of phytate globoids isolated from wheat bran and characterization of their sequential dephosphorylation by wheat phytase (2007), J. Agric. Food Chem., 55, 7547-7552.
[Dionisio 2007] Dionisio, G.; Holm, P.B.; Brinch-Pedersen, H. Wheat (Triticum aestivum L.) and barley (Hordeum vulgare L.) multiple inositol polyphosphate phosphatases (MINPPs) are phytases expressed during grain filling and germination (2007), Plant Biotechnol. J., 5, 325-338.
[Cowieson 2006] Cowieson, A.J.; Acamovic, T.; Bedford, M.R. Phytic acid and phytase: implications for protein utilization by poultry (2006), Poult. Sci., 85, 878-885.
[Ragon 2008] Ragon, M.; Neugnot-Roux, V.; Chemardin, P.; Moulin, G.; Boze, H. Molecular gene cloning and overexpression of the phytase from Debaryomyces castellii CBS 2923 (2008), Protein Expr. Purif., 58, 275-283.
[Li 2008] Li, X.; Chi, Z.; Liu, Z.; Yan, K.; Li, H. Phytase production by a marine yeast Kodamea ohmeri BG3 (2008), Appl. Biochem. Biotechnol., 149, 183-193.
[Fu 2008] Fu, S.; Sun, J.; Qian, L.; Li, Z. Bacillus phytases: present scenario and future perspectives (2008), Appl. Biochem. Biotechnol., 151, 1-8.
[Huang 2009] Huang, H.; Shi, P.; Wang, Y.; Luo, H.; Shao, N.; Wang, G.; Yang, P.; Yao, B. Gene diversity of beta-propeller phytase in the intestinal contents of grass carp insight into the major phosphorus release from phytate in nature (2009), Appl. Environ. Microbiol., 75, 1508-1516.
[Kim 2008] Kim, M.S.; Weaver, J.D.; Lei, X.G. Assembly of mutations for improving thermostability of Escherichia coli AppA2 phytase (2008), Appl. Microbiol. Biotechnol., 79, 751-758.
[Huang 2008] Huang, H.; Luo, H.; Wang, Y.; Fu, D.; Shao, N.; Wang, G.; Yang, P.; Yao, B. A novel phytase from Yersinia rohdei with high phytate hydrolysis activity under low pH and strong pepsin conditions (2008), Appl. Microbiol. Biotechnol., 80, 417-426.
[Pires 2008] Pires, A.S.; Cabral, M.G.; Fevereiro, P.; Stoger, E.; Abranches, R. High levels of stable phytase accumulate in the culture medium of transgenic Medicago truncatula cell suspension cultures (2008), Biotechnol. J., 3, 916-923.
[Promdonkoy 2009] Promdonkoy, P.; Tang, K.; Sornlake, W.; Harnpicharnchai, P.; Kobayashi, R.S.; Ruanglek, V.; Upathanpreecha, T.; Vesaratchavest, M.; Eurwilaichitr, L.; Tanapongpipat, S. Expression and characterization of Aspergillus thermostable phytases in Pichia pastoris (2009), FEMS Microbiol. Lett., 290, 18-24.
[Ullah 2008a] Ullah, A.H.; Sethumadhavan, K.; Mullaney, E.J. Salt effect on the pH profile and kinetic parameters of microbial phytases (2008), J. Agric. Food Chem., 56, 3398-3402.
[Rao 2008] Rao, D.E.; Rao, K.V.; Reddy, V.D. Cloning and expression of Bacillus phytase gene (phy) in Escherichia coli and recovery of active enzyme from the inclusion bodies (2008), J. Appl. Microbiol., 105, 1128-1137.
[Singh 2008] Singh, B.; Satyanarayana, T. Phytase production by Sporotrichum thermophile in a cost-effective cane molasses medium in submerged fermentation and its application in bread (2008), J. Appl. Microbiol., 105, 1858-1865.
[Shao 2008] Shao, N.; Huang, H.; Meng, K.; Luo, H.; Wang, Y.; Yang, P.; Yao, B. Cloning, expression, and characterization of a new phytase from the phytopathogenic bacterium Pectobacterium wasabiae DSMZ 18074 (2008), J. Microbiol. Biotechnol., 18, 1221-1226.
[Farhat 2008] Farhat, A.; Chouayekh, H.; Ben Farhat, M.; Bouchaala, K.; Bejar, S. Gene cloning and characterization of a thermostable phytase from Bacillus subtilis US417 and assessment of its potential as a feed additive in comparison with a commercial enzyme (2008), Mol. Biotechnol., 40, 127-135.
[Watanabe 2009] Watanabe, T.; Ikeda, H.; Masaki, K.; Fujii, T.; Iefuji, H. Cloning and characterization of a novel phytase from wastewater treatment yeast Hansenula fabianii J640 and expression in Pichia pastoris (2009), J. Biosci. Bioeng., 108, 225-230.
[Fu 2011] Fu, D.; Li, Z.; Huang, H.; Yuan, T.; Shi, P.; Luo, H.; Meng, K.; Yang, P.; Yao, B. Catalytic efficiency of HAP phytases is determined by a key residue in close proximity to the active site (2011), Appl. Microbiol. Biotechnol., 90, 1295-1302.
[Dionisio 2011] Dionisio, G.; Madsen, C.; Holm, P.; Welinder, K.; Jorgensen, M.; Stoger, E.; Arcalis, E.; Brinch-Pedersen, H. Cloning and characterization of purple acid phosphatase phytases from wheat, barley, maize, and rice (2011), Plant Physiol., 156, 1087-1100.
[Ariza 2013] Ariza, A.; Moroz, O.V.; Blagova, E.V.; Turkenburg, J.P.; Waterman, J.; Roberts, S.M.; Vind, J.; Sj?holm, C.; Lassen, S.F.; De Maria, L.; Glitsoe, V.; Skov, L.K.; Wilson, K.S. Degradation of phytate by the 6-phytase from Hafnia alvei: a combined structural and solution study (2013), PLoS ONE, 8, e65062.
[Chanderman 2016] Chanderman, A.; Puri, A.; Permaul, K.; Singh, S. Production, characteristics and applications of phytase from a rhizosphere isolated Enterobacter sp. ACSS (2016), Bioprocess Biosyst. Eng., 39, 1577-1587 .
[Pal Roy 2017] Pal Roy, M.; Datta, S.; Ghosh, S. A novel extracellular low-temperature active phytase from Bacillus aryabhattai RS1 with potential application in plant growth (2017), Biotechnol. Prog., 33, 633-641 .
[Garcia-Mantrana 2016] Garcia-Mantrana, I.; Yebra, M.J.; Haros, M.; Monedero, V. Expression of bifidobacterial phytases in Lactobacillus casei and their application in a food model of whole-grain sourdough bread (2016), Int. J. Food Microbiol., 216, 18-24 .
[Yu 2015] Yu, P.; Wang, X.T.; Liu, J.W. Purification and characterization of a novel cold-adapted phytase from Rhodotorula mucilaginosa strain JMUY14 isolated from Antarctic (2015), J. Basic Microbiol., 55, 1029-1039 .
[Kim 2015] Kim, B.H.; Lee, J.Y.; Lee, P.C. Purification, sequencing and evaluation of a divergent phytase from Penicillium oxalicum KCTC6440 (2015), J. Gen. Appl. Microbiol., 61, 117-123 .
[Graminho 2015] Graminho, E.R.; Takaya, N.; Nakamura, A.; Hoshino, T. Purification, biochemical characterization, and genetic cloning of the phytase produced by Burkholderia sp. strain a13 (2015), J. Gen. Appl. Microbiol., 61, 15-23 .
[Tan 2015] Tan, H.; Wu, X.; Xie, L.; Huang, Z.; Gan, B.; Peng, W. Cloning, overexpression, and characterization of a metagenome-derived phytase with optimal activity at low pH (2015), J. Microbiol. Biotechnol., 25, 930-935 .
[Tan 2016] Tan, H.; Miao, R.; Liu, T.; Cao, X.; Wu, X.; Xie, L.; Huang, Z.; Peng, W.; Gan, B. Enhancing the thermal resistance of a novel acidobacteria-derived phytase by engineering of disulfide bridges (2016), J. Microbiol. Biotechnol., 26, 1717-1722 .
[Mootapally 2016] Mootapally, C.; Nathani, N.; Patel, A.; Jakhesara, S.; Joshi, C. Mining of ruminant microbial phytase (RPHY1) from metagenomic data of Mehsani buffalo breed identification, gene cloning, and characterization (2016), J. Mol. Microbiol. Biotechnol., 26, 252-260 .
[Ribeiro Correa 2015] Ribeiro Correa, T.; de Queiroz, M.; de Araujo, E. Cloning, recombinant expression and characterization of a new phytase from Penicillium chrysogenum (2015), Microbiol. Res., 170, 205-212 .
[Fakhravar 2018] Fakhravar, A.; Hesampour, A. Rational design-based engineering of a thermostable phytase by site-directed mutagenesis (2018), Mol. Biol. Rep., 45, 2053-2061 .
[Demir 2018] Demir, Y.; Dikbas, N.; Beydemir, S. Purification and biochemical characterization of phytase enzyme from Lactobacillus coryniformis (MH121153) (2018), Mol. Biotechnol., 60, 783-790 .
[Holme 2017] Holme, I.; Dionisio, G.; Madsen, C.; Brinch-Pedersen, H. Barley HvPAPhy_a as transgene provides high and stable phytase activities in mature barley straw and in grains (2017), Plant Biotechnol. J., 15, 415-422 .
[Pal Roy 2016] Pal Roy, M.; Mazumdar, D.; Dutta, S.; Saha, S.P.; Ghosh, S. Cloning and expression of phytase appA gene from Shigella sp. CD2 in Pichia pastoris and comparison of properties with recombinant enzyme expressed in E. coli (2016), PLoS ONE, 11, e0145745 .
[Tsang 2017] Tsang, P.W.; Fong, W.P.; Samaranayake, L.P. Candida albicans orf19.3727 encodes phytase activity and is essential for human tissue damage (2017), PLoS ONE, 12, e0189219 .
[Lee 2015] Lee, S.; Cho, J.; Bok, J.; Kang, S.; Choi, Y.; Lee, P. Characterization, gene cloning, and sequencing of a fungal phytase, PhyA, from Penicillium oxalicum PJ3 (2015), Prep. Biochem. Biotechnol., 45, 336-347 .
[Niu 2017] Niu, C.; Yang, P.; Luo, H.; Huang, H.; Wang, Y.; Yao, B. Engineering the residual side chains of HAP phytases to improve their pepsin resistance and catalytic efficiency (2017), Sci. Rep., 7, 42133 .